LLGL2
Type: protein
Organism: Homo sapiens
Identifier: Q6P1M3
Protein name: LLGL scribble cell polarity complex component 2

Targets:
LLGL2 is a component of Scribble_complex_DLG2-LLGL2_variant (complex). PMID 23397623
LLGL2 is a component of Scribble_complex_DLG3-LLGL2_variant (complex). PMID 23397623
LLGL2 is a component of Scribble_complex_DLG4-LLGL2_variant (complex). PMID 23397623
LLGL2 is a component of Scribble_complex_DLG5-LLGL2_variant (complex). PMID 23397623